Ortholog: kelch-like protein 34
KEGG ortholog K10469
Symbol: KLHL34

Functional classification
  KEGG Orthology (KO) > Brite Hierarchies > Protein families: genetic information processing > Ubiquitin system
  Ubiquitin system > Ubiquitin ligases (E3) > Multi subunit type E3 > Cul3 complex > Adoptor and target recognizing subunit (BTB)

Genes in model organisms
  Homo sapiens (human): KLHL34
  Mus musculus (house mouse): Klhl34
  Rattus norvegicus (rat): Klhl34
  Danio rerio (zebrafish): klhl34

References
  Ha YJ et al. Epigenetic regulation of KLHL34 predictive of pathologic response to preoperative chemoradiation therapy in rectal cancer patients. Int J Radiat Oncol Biol Phys 91:650-8 (2015) doi:10.1016/j.ijrobp.2014.11.013
